c12:0) in Acinetobacter baumannii ATCC 19606 = CIP 70.34 = JCM 6841
Subsystem of Curated model of A. baumannii ATCC 19606 (BioModels MODEL2406250008), a genome-scale metabolic model of Acinetobacter baumannii ATCC 19606 = CIP 70.34 = JCM 6841. It holds 2 reactions and 32 genes.

1. synthesis of dodecanoyl-[acyl-carrier protein], EC 1.1.1.100, 1.3.1.9, 2.3.1.41, 2.3.1.180, 4.2.1.-
   Acetyl-[acyl-carrier protein] + 5 Malonyl-[acyl-carrier protein] + 10 NADPH -> 10 NADP+ + Dodecanoyl-[acyl-carrier protein] + 5 CO2 + 5 Acyl-carrier protein  (cytoplasm)
   Genes: PROKKA_03462 and PROKKA_00604 and (PROKKA_03267 or PROKKA_02588 or PROKKA_02772 or PROKKA_00377) and PROKKA_00091 and PROKKA_02657

2. oxidation of dodecanoic acid, EC 6.2.1.3, 1.3.99.-, 1.3.99.3, 1.3.99.13, 4.2.1.17, 1.1.1.35, 2.3.1.16, 2.3.1.9, 1.3.99.7
   Dodecanoic acid + 6 CoA + 5 FAD + 5 NAD+ + ATP -> 6 Acetyl-CoA + 5 FADH2 + 5 NADH + AMP + Diphosphate  (cytoplasm)
   Genes: PROKKA_00477 and (PROKKA_03590 or PROKKA_02492 or PROKKA_00821) and PROKKA_02218 and (PROKKA_03336 or PROKKA_00914) and (PROKKA_02348 or PROKKA_01590 or PROKKA_03335) and (PROKKA_00996 or PROKKA_00568 or PROKKA_03338 or PROKKA_03672 or PROKKA_03728 or PROKKA_03089 or PROKKA_01638 or PROKKA_02023 or PROKKA_03742 or PROKKA_03721 or PROKKA_03671 or PROKKA_00204 or PROKKA_00821 or PROKKA_00997) and PROKKA_00822